A KEGG ortholog group

## Pathways
  cGMP-PKG signaling pathway (map04022)
  Axon guidance (map04360)
  IgSF CAM signaling (map04517)

## Diseases
  Focal segmental glomerulosclerosis (H00626)

## Functional classification
  KEGG Orthology (KO) > Brite Hierarchies > Protein families: signaling and cellular processes > Ion channels
  Ion channels > Voltage-gated cation channels > Transient receptor potential channel (TRP)

The ortholog described above: transient receptor potential cation channel subfamily C member 6
KEGG ortholog K04969
Symbol: TRPC6

## Genes in model organisms
  Homo sapiens (human): TRPC6
  Mus musculus (house mouse): Trpc6
  Rattus norvegicus (rat): Trpc6
  Danio rerio (zebrafish): trpc6b, trpc6a

## Cross-references
  GO: 0015279
  TC: 1.A.4.1.5

## References
  Reiser J et al. TRPC6 is a glomerular slit diaphragm-associated channel required for normal renal function. Nat Genet 37:739-44 (2005) doi:10.1038/ng1592
